# Umeclidinium (USAN)
KEGG drug D10180

## Properties
Formula: C29H34NO2
Exact mass: 428.2590
Mol weight: 428.58

## Efficacy
Bronchodilator, Muscarinic acetylcholine receptor antagonist

## Pathways of the targets
Calcium signaling pathway (hsa04020)
Neuroactive ligand-receptor interaction (hsa04080)
Cholinergic synapse (hsa04725)

## Metabolism
Enzyme: CYP2D6

## Class
Neuropsychiatric agent
DG01491  Muscarinic cholinergic receptor antagonist
Metabolizing enzyme substrate
DG01644  CYP2D6 substrate

## Classification
Drug groups > Neuropsychiatric agent > DG01491  Muscarinic cholinergic receptor antagonist > DG01253  Umeclidinium
Drug groups > Metabolizing enzyme substrate > DG01644  CYP2D6 substrate > DG01253  Umeclidinium
Target-based classification of drugs > G Protein-coupled receptors > Rhodopsin family > Acetylcholine (muscarinic) > CHRM
Drug metabolizing enzymes and transporters [br08309.html] > Drug metabolizing enzymes

## Comment
Quaternary ammonium compound
Long-acting muscarinic acetylcholine antagonist (LAMA)
Treatment of COPD
Chemical structure group: DG01253
Product (DG01253): D10181<JP/US>

## Cross-references
CAS: 869185-19-3
PubChem: 135626898
LigandBox: D10180
